acylfulvene
Homo sapiens, Comparative Toxicogenomics Database, MeSH C079422

Acylfulvene results in decreased activity of protein:
- GSR (PMID 19668867)

Interactions in context:
- ERCC6 mutant form results in increased susceptibility to acylfulvene (PMID 28076683)
- ERCC6 mutant form results in increased susceptibility to acylfulvene analog (PMID 28076683)
- ERCC6 protein affects the reaction [PTGR1 protein results in increased susceptibility to acylfulvene] (PMID 28076683)
- PTGR1 protein results in increased activity of acylfulvene (PMID 21939268)
- PTGR1 protein results in increased susceptibility to acylfulvene (PMID 21939268, 28076683)
- XPA mutant form results in increased susceptibility to acylfulvene (PMID 28076683)
- XPA mutant form results in increased susceptibility to acylfulvene analog (PMID 28076683)
- XPC mutant form affects the susceptibility to acylfulvene (PMID 28076683)
- XPC mutant form results in decreased susceptibility to acylfulvene analog (PMID 28076683)

Effects on cell and tissue processes:
- acylfulvene analog results in decreased RNA biosynthetic process, in Fibroblasts, Cell Line (PMID 28076683)
- acylfulvene results in decreased RNA biosynthetic process, in Fibroblasts, Cell Line (PMID 28076683)
- ERCC6 protein affects the reaction [acylfulvene analog results in decreased RNA biosynthetic process], in Fibroblasts, Cell Line (PMID 28076683)
- ERCC6 protein affects the reaction [acylfulvene results in decreased RNA biosynthetic process], in Fibroblasts, Cell Line (PMID 28076683)
- XPA protein affects the reaction [acylfulvene analog results in decreased RNA biosynthetic process], in Fibroblasts, Cell Line (PMID 28076683)
- XPA protein affects the reaction [acylfulvene results in decreased RNA biosynthetic process], in Fibroblasts, Cell Line (PMID 28076683)
- XPC protein affects the reaction [acylfulvene analog results in decreased RNA biosynthetic process], in Fibroblasts, Cell Line (PMID 28076683)
- XPC protein affects the reaction [acylfulvene results in decreased RNA biosynthetic process], in Fibroblasts, Cell Line (PMID 28076683)
